Martinez-Guimera2017 - Generic redox signalling model with negative feedback regulation (Model 2) (BioModels MODEL2001080001)

Publication: PMID 29146308
Annotated as: GO:0005739, GO:0045454

Martinez-Guimera2017 - Generic redox signalling model with negative feedback regulation (Model 2)
This model is described in the article:
'Molecular habituation' as a potential mechanism of gradual homeostatic loss with age.
Martinez Guimera A, Welsh CM, Proctor CJ, McArdle A, Shanley DP.
Mech. Ageing Dev. 2017 Nov; :
Abstract:
The ability of reactive oxygen species (ROS) to cause molecular damage has meant that chronic oxidative stress has been mostly studied from the point of view of being a source of toxicity to the cell. However, the known duality of ROS molecules as both damaging agents and cellular redox signals implies another perspective in the study of sustained oxidative stress. This is a perspective of studying oxidative stress as a constitutive signal within the cell. In this work, we adopt a theoretical perspective as an exploratory and explanatory approach to examine how chronic oxidative stress can interfere with signal processing by redox signalling pathways in the cell. We report that constitutive signals can give rise to a 'molecular habituation' effect that can prime for a gradual loss of biological function. This is because a constitutive signal in the environment has the potential to reduce the responsiveness of a signalling pathway through the prolonged activation of negative regulators. Additionally, we demonstrate how this phenomenon is likely to occur in different signalling pathways exposed to persistent signals and furthermore at different levels of biological organisation.

Compartments: compartment (size 1) GO:0005623

Species
- Oxidant: initial 0
- AOX: initial 100
- Nil: initial 1
- Activator: initial 0; NCIT:C154897
- Sensor: initial 10
- SensorOX: initial 0
- Function: initial 0; MAMO:MAMO_0000027
- Relay: initial 10
- Intermediate: initial 0
- Reductant: initial 100
- Inhibitor: initial 0
- ReductantOX: initial 0
- NegReg: initial 0
- Relay2: initial 10
- Inactive: initial 0

Reactions
1. reaction_1: Nil => Oxidant + Nil
   rate = compartment * Constant_flux__irreversible(v)
   with v = 1
2. reaction_2: Oxidant + AOX => AOX
   rate = compartment * k1 * Oxidant * AOX
   with k1 = 0.1
3. reaction_3: Oxidant + Sensor => SensorOX + Activator
   rate = compartment * k1 * Oxidant * Sensor
   with k1 = 0.1
4. reaction_4: Activator + Relay => Function + Relay + Activator
   rate = compartment * k1 * Activator * Relay
   with k1 = 0.1
5. reaction_7: SensorOX + Reductant => Intermediate
   rate = compartment * k1 * SensorOX * Reductant
   with k1 = 0.1
6. reaction_8: Intermediate => Inhibitor + ReductantOX
   rate = compartment * k1 * Intermediate
   with k1 = 0.01
7. reaction_9: Inhibitor + Activator => Sensor
   rate = compartment * k1 * Inhibitor * Activator
   with k1 = 0.1
8. reaction_5: Function + Relay2 => NegReg + Relay2
   rate = compartment * k1 * Function * Relay2
   with k1 = 0.1
9. reaction_6: Activator + NegReg => Inactive
   rate = compartment * k1 * Activator * NegReg
   with k1 = 0.1

Functions
- Constant_flux__irreversible(v) = v

Events
- event_1: when time >= 100, set Oxidant = 100